Reaction: testololactone lactonohydrolase
KEGG reaction R03641

[Equation]
Testololactone + H2O <=> Testolate

[Compounds]
H2O (C00001, H2O)
Testolate (C01618, C19H28O4)
Testololactone (C04676, C19H26O3)

[Substrate-product pairs]
Testolate / Testololactone (RC01589)

[Enzymes]
steroid-lactonase (EC 3.1.1.37)

[Cross-references]
RHEA: 13724
